Candidate Homo sapiens genes, from OCR of the figure and alias matching: FASN, ULK1, FAS, TXNIP, TFEB

Caption: Molecular mechanisms of AMPK-regulated lipid metabolism. Lipid synthesis inhibition is achieved through three key pathways (1): Direct phosphorylation of ACC inhibits its activity, reducing the conversion of acetyl-CoA to malonyl-CoA, thereby suppressing the key step of de novo fatty acid synthesis (2); Dual inhibition of SREBP transcription factors through direct phosphorylation and mTORC1-dependent mechanisms, where SREBP-1c mainly regulates fatty acid synthesis-related genes (acc, fasn), and SREBP-2 specifically regulates cholesterol synthesis-related genes (hmgcr, hmgcs, fdps, sqs) (3); AMPK-mediated mTORC1 activity inhibition works synergistically with direct SREBP phosphorylation to effectively block the transcriptional activation of lipid synthesis-related genes. Lipid catabolism is regulated through two major pathways. AMPK inhibits ACC to reduce malonyl-CoA levels, relieving its inhibition on CPT1 and promoting fatty acid transport into mitochondria for β-oxidation. Additionally, AMPK promotes lipid breakdown through regulation of lipophagy, specifically by (1): Direct phosphorylation of ULK1 to initiate autophagosome formation (2); Inhibition of mTORC1 through phosphorylation of TSC2 or Raptor, relieving its phosphorylation-mediated inhibition of ULK1 and enhancing AMPK-ULK1 interaction (3); Promotion of TFEB nuclear localization through the TXNIP-mTORC1-TFEB axis, enhancing the transcription of autophagy-related genes and fatty acid oxidation genes, while improving inflammation and promoting lysosomal biogenesis, thereby strengthening lipophagy-mediated lipid droplet degradation
Paper: Research progress on AMPK in the pathogenesis and treatment of MASLD. Jiang Feng, et al. Front Immunol. 2025;16(NA). PMC11932893, F2
Pathway figure: Molecular mechanisms of AMPK-regulated lipid metabolism
